Prdm1: innate immunity interactions
Curated in InnateDB. Organism: Mus musculus.

Batf interacts with Prdm1 (physical association; Prdm1 dna). chromatin immunoprecipitation assay, CD8-positive, alpha-beta T cell, spleen, PMID 24584090
Bcl6 interacts with Prdm1 (physical association; Bcl6 dna). chromatin immunoprecipitation assay, T cell, spleen, PMID 24120360
Ccl8 interacts with Prdm1 (transcriptional regulation; Ccl8 dna). chromatin immunoprecipitation assay, macrophage, bone marrow, PMID 24477914
Ccr6 interacts with Prdm1 (physical association; Ccr6 dna). chromatin immunoprecipitation assay, T cell, spleen, PMID 24120360
Cd27 interacts with Prdm1 (physical association; Cd27 dna). chromatin immunoprecipitation assay, T cell, spleen, PMID 24120360
Ciita interacts with Prdm1 (physical association; Ciita dna). chromatin immunoprecipitation assay, T cell, spleen, PMID 24120360
Complex of 3 interactors (physical association). chromatin immunoprecipitation assay, keratinocyte, PMID 17846422; chromatin immunoprecipitation assay, T cell, spleen, PMID 24120360
Complex of 3 interactors (transcriptional regulation). chromatin immunoprecipitation assay, keratinocyte, PMID 17846422
Complex of 3 interactors (transcriptional regulation; Dusp16 dna). chromatin immunoprecipitation assay, keratinocyte, PMID 17846422
Complex of 3 interactors (transcriptional regulation; Fos dna). chromatin immunoprecipitation assay, keratinocyte, PMID 17846422
Ehmt2 interacts with Prdm1 (physical association). anti bait coimmunoprecipitation, T cell, spleen, PMID 24120360
Eomes interacts with Prdm1 (physical association; Eomes dna). chromatin immunoprecipitation assay, T cell, spleen, PMID 24120360
Hdac2 interacts with Prdm1 (physical association). anti bait coimmunoprecipitation, T cell, spleen, PMID 24120360
IRF4 interacts with Prdm1 (physical association). pull down, kidney cell line, PMID 11342629; affinity chromatography technology, PMID 11342629
Id3 interacts with Prdm1 (physical association; Id3 dna). chromatin immunoprecipitation assay, T cell, spleen, PMID 24120360
Il2ra interacts with Prdm1 (physical association; Il2ra dna). chromatin immunoprecipitation assay, T cell, spleen, PMID 24120360
Il2rb interacts with Prdm1 (physical association; Il2rb dna). chromatin immunoprecipitation assay, T cell, spleen, PMID 24120360
Irf4 interacts with Prdm1 (physical association). chromatin immunoprecipitation assays, B cell, spleen, PMID 16919487; chromatin immunoprecipitation assay, T cell, PMID 21378976; chromatin immunoprecipitation assay, B cell, PMID 22370718; chromatin immunoprecipitation assay, CD8-positive, alpha-beta T cell, spleen, PMID 24056747; chromatin immunoprecipitation assay, dendritic cell, bone marrow-derived dendritic cell, PMID 24362890; chromatin immunoprecipitation assay, CD8-positive, alpha-beta T cell, spleen, PMID 24584090
Irf4 interacts with Prdm1 (physical association; Prdm1 dna). chromatin immunoprecipitation assays, B cell, spleen, PMID 16919487; chromatin immunoprecipitation assay, T cell, PMID 21378976; chromatin immunoprecipitation assay, B cell, PMID 22370718; chromatin immunoprecipitation assay, CD8-positive, alpha-beta T cell, spleen, PMID 24056747; chromatin immunoprecipitation assay, dendritic cell, bone marrow-derived dendritic cell, PMID 24362890; chromatin immunoprecipitation assay, CD8-positive, alpha-beta T cell, spleen, PMID 24584090
Jun interacts with Prdm1 (physical association; Prdm1 dna). chromatin immunoprecipitation assay, CD8-positive, alpha-beta T cell, spleen, PMID 24584090
Junb interacts with Prdm1 (physical association; Prdm1 dna). chromatin immunoprecipitation assay, CD8-positive, alpha-beta T cell, spleen, PMID 24584090
Jund interacts with Prdm1 (physical association; Prdm1 dna). chromatin immunoprecipitation assay, CD8-positive, alpha-beta T cell, spleen, PMID 24584090
Myc interacts with Prdm1 (physical association; Myc dna). unspecified method, PMID 9110979; unspecified method, PMID 11101876; chromatin immunoprecipitation assay, T cell, spleen, PMID 24120360
Myc physically interacts with Prdm1 (physical interaction; Myc dna). electrophoretic mobility shift assay, plasmatocyte, plasmacytoma cell line, PMID 15494505
Pax5 interacts with Prdm1 (physical association; Pax5 dna). chromatin immunoprecipitation assay, T cell, spleen, PMID 24120360
Prdm1 interacts with Fos (physical association; Prdm1 dna). chromatin immunoprecipitation assays, B cell, spleen, PMID 15944271
Prdm1 interacts with Il10 (physical association; Il10 dna). chromatin immunoprecipitation assay, T cell, PMID 21378976
Prdm1 physically interacts with Dusp16 (physical interaction; Dusp16 dna). chromatin immunoprecipitation assays, keratinocyte, keratinocyte, PMID 17846422
Prdm1 physically interacts with Fos (physical interaction; Fos dna). chromatin immunoprecipitation assays, keratinocyte, keratinocyte, PMID 17846422
Prdm1 physically interacts with Nfat5 (physical interaction; Nfat5 dna). chromatin immunoprecipitation assays, keratinocyte, keratinocyte, PMID 17846422
Sell interacts with Prdm1 (physical association; Sell dna). chromatin immunoprecipitation assay, T cell, spleen, PMID 24120360
Stat3 interacts with Prdm1 (physical association; Prdm1 dna). chromatin immunoprecipitation assay, B cell, PMID 22370718